pathway: Aflatoxin biosynthesis

ModelSEED model template for mycobacteria. Each reaction is followed by the functional roles that bring it into a model.

O2 + norsolorinate anthrone => H2O + hexanoyl-1,3,6,8-tetrahydroxy-anthraquinone (rxn22001; gapfilling)
NADPH + 2 H+ + hexanoyl-1,3,6,8-tetrahydroxy-anthraquinone <=> NADP + (1'S)-averantin (rxn37421; gapfilling)
NADPH + O2 + H+ + (1'S)-averantin => H2O + NADP + (1'S,5'S)-hydroxyaverantin (rxn25605; gapfilling)
NAD + (1'S,5'S)-hydroxyaverantin <=> NADH + H+ + 5'-ketoaverantin (rxn25609; gapfilling)
5'-ketoaverantin <=> H2O + (1'S,5'S)-averufin (rxn25611; gapfilling)
dihydrodemethylsterigmatocystin => Versicolorin C (rxn25628; gapfilling)